Mutation-caused aberrant ATXN1 to RORA-mediated transcription
KEGG network element N00966, Homo sapiens
Type: Variant

Definition
ATXN1* -| (RORA+KAT5) => (ITPR1,SLC1A6,GRM1)

Steps
1. ATXN1* inhibits (RORA+KAT5).
2. (RORA+KAT5) induces expression of (ITPR1,SLC1A6,GRM1).

Variants
- 6310v1 (ATXN1*)  ATXN1 mutation

Genes
- ATXN1; ataxin 1 (GeneID 6310)
- RORA; RAR related orphan receptor A (GeneID 6095)
- KAT5; lysine acetyltransferase 5 (GeneID 10524)
- ITPR1; inositol 1,4,5-trisphosphate receptor type 1 (GeneID 3708)
- SLC1A6; solute carrier family 1 member 6 (GeneID 6511)
- GRM1; glutamate metabotropic receptor 1 (GeneID 2911)

Network maps
- Spinocerebellar ataxia (nt06462)

Pathways
- Spinocerebellar ataxia (hsa05017)

Diseases
- Spinocerebellar ataxia (SCA) (H00063)

References
- Serra HG et al. RORalpha-mediated Purkinje cell development determines disease severity in adult SCA1 mice. Cell 127:697-708 (2006) doi:10.1016/j.cell.2006.09.036
- Kasumu A and Bezprozvanny I. Deranged calcium signaling in Purkinje cells and pathogenesis in spinocerebellar ataxia 2 (SCA2) and other ataxias. Cerebellum 11:630-9 (2012) doi:10.1007/s12311-010-0182-9
- Hisatsune C et al. Ca(2+) signaling and spinocerebellar ataxia. Biochim Biophys Acta Mol Cell Res 1865:1733-1744 (2018) doi:10.1016/j.bbamcr.2018.05.009
